Relations of Homo sapiens PRR27 in Comparative Toxicogenomics Database, through Pathway Commons

PRR27 is affected by (+)-catechin [PMID 24763279]; 17beta-estradiol [PMID 31614463]; permethrin [PMID 37047231]; valproic acid [PMID 29154799].